PACAP regulates immediate catecholamine release from adrenal chromaffin cells in an activity dependent manner through a protein kinase C-dependent pathway
PACAP regulates immediate catecholamine release from adrenal chromaffin cells in an activity dependent manner through a protein kinase C-dependent pathway. Barbara A. Kuri, et al. J Neurochem. ;110(4):1214-1225. PMC2743320, Figure 7

Key components of the proposed PACAP-mediated signaling path as described in the text are shown.

Text mining of the figure suggests these Homo sapiens genes: PLCG2, PLCG1, PRKCZ, PLCZ1, PRKCH, PRKCQ, PRKCG, PRKCA, PLCD4, PRKCE, PRKCI, PLCD1, PLCD3, PLCB4, PRKCB, RAPGEF3, PRKD3, PRKCD, PLCB1, TLX2, PLCB3, PLCB2, PLCE1
